Pathway: glycine biosynthesis
Organism: Methanosarcina acetivorans (strain ATCC 35395 / DSM 2834 / JCM 12185 / C2A)

Class: Amino-acid biosynthesis

Sub-pathway: glycine from L-serine
Step 1 of 1: Serine hydroxymethyltransferase, gene glyA (MA_3520), UniProt Q8TK94, EC 2.1.2.1
  (6R)-5,10-methylene-5,6,7,8-tetrahydrofolate + glycine + H2O = (6S)-5,6,7,8-tetrahydrofolate + L-serine [RHEA:15481]
  Cofactors: pyridoxal 5'-phosphate
  Location: Cytoplasm
  Function: Catalyzes the reversible interconversion of serine and glycine with tetrahydrofolate (THF) serving as the one-carbon carrier. Also exhibits THF-independent aldolase activity toward beta-hydroxyamino acids, producing glycine and aldehydes, via a retro-aldol mechanism.
  Evidence for the pathway: by sequence model
